MNXR184940: reaction in the MetaNetX namespace

Reaction: 3 S-adenosyl-L-homocysteine (MNXM1102167) + 8 NAD(P) (MNXM137) + 7 CO2 (MNXM13) + CPD-18282 (MNXM163968) + 8 CoA (MNXM727276) + 6 H2O (WATER) = acetyl-CoA (MNXM1104266) + 7 malonyl-CoA (MNXM1106093) + 3 S-adenosyl-L-methionine (MNXM1363767) + 8 NAD(P)H (MNXM162231) + ACP (MNXM740696)
Not balanced or not checked.
Compounds:
- S-adenosyl-L-homocysteine (MNXM1102167; chebi:57856), C14H20N6O5S, charge 0, SMILES NC1=NC=NC2=C1N=CN2[C@@H]1O[C@H](CSCC[C@H]([NH3+])C(=O)[O-])[C@@H](O)[C@H]1O
- NAD(P) (MNXM137; metacycM:NAD-P-OR-NOP), C21H25N7O14P2*, charge -1, SMILES [*]O[C@@H]1[C@H](O)[C@@H](COP(=O)([O-])OP(=O)([O-])OC[C@H]2O[C@@H]([N+]3=CC=CC(C(N)=O)=C3)[C@H](O)[C@@H]2O)O[C@H]1N1C=NC2=C(N)N=CN=C21
- CO2 (MNXM13; chebi:16526), CO2, charge 0, SMILES O=C=O
- CPD-18282 (MNXM163968; seedM:cpd37045), C33H52N3O10PS*2, charge 0, SMILES [*][NH2+][C@@H](COP(=O)([O-])OCC(C)(C)[C@@H](O)C(=O)NCCC(=O)NCCSC(=O)CC(=O)/C=C/[C@@H](C)C[C@@H](C)C/C=C/C=C/C(C)=C/C)C([*])=O
- CoA (MNXM727276; chebi:57287), C21H32N7O16P3S, charge -4, SMILES CC(C)(COP(=O)([O-])OP(=O)([O-])OC[C@H]1O[C@@H](N2C=NC3=C2N=CN=C3N)[C@H](O)[C@@H]1OP(=O)([O-])[O-])[C@@H](O)C(=O)NCCC(=O)NCCS
- H2O (WATER; mnx:WATER), H2O, charge 0, SMILES [H]O[H]
- acetyl-CoA (MNXM1104266; chebi:57288), C23H34N7O17P3S, charge -4, SMILES CC(=O)SCCNC(=O)CCNC(=O)[C@H](O)C(C)(C)COP(=O)([O-])OP(=O)([O-])OC[C@H]1O[C@@H](N2C=NC3=C2N=CN=C3N)[C@H](O)[C@@H]1OP(=O)([O-])[O-]
- malonyl-CoA (MNXM1106093; chebi:57384), C24H33N7O19P3S, charge -5, SMILES CC(C)(COP(=O)([O-])OP(=O)([O-])OC[C@H]1O[C@@H](N2C=NC3=C2N=CN=C3N)[C@H](O)[C@@H]1OP(=O)([O-])[O-])[C@@H](O)C(=O)NCCC(=O)NCCSC(=O)CC(=O)[O-]
- S-adenosyl-L-methionine (MNXM1363767; chebi:59789), C15H23N6O5S, charge 1, SMILES C[S+](CC[C@H]([NH3+])C(=O)[O-])C[C@H]1O[C@@H](N2C=NC3=C2N=CN=C3N)[C@H](O)[C@@H]1O
- NAD(P)H (MNXM162231; metacycM:NADH-P-OR-NOP), C21H26N7O14P2*, charge -2, SMILES [*]O[C@@H]1[C@H](O)[C@@H](COP(=O)([O-])OP(=O)([O-])OC[C@H]2O[C@@H](N3C=CCC(C(N)=O)=C3)[C@H](O)[C@@H]2O)O[C@H]1N1C=NC2=C1N=CN=C2N
- ACP (MNXM740696; seedM:cpd11493)

The same reaction in each source database:
- ModelSEED rxn43054: 3 S-Adenosyl-L-methionine + Acetyl-CoA + 12 H+ + 7 Malonyl-CoA + ACP + 8 NADH-P-OR-NOP = 6 H2O + 8 CoA + 7 CO2 + 3 S-Adenosyl-homocysteine + 8 NAD-P-OR-NOP + CPD-18282
